Carbamoyl phosphate degradation in Thermoplasma acidophilum (strain ATCC 25905 / DSM 1728 / JCM 9062 / NBRC 15155 / AMRC-C165)

Class: Metabolic intermediate metabolism

Sub-pathway: CO(2) and NH(3) from carbamoyl phosphate
Step 1 of 1: Carbamate kinase, gene arcC (Ta1350), UniProt Q9HII9, EC 2.7.2.2
  hydrogencarbonate + NH4(+) + ATP = carbamoyl phosphate + ADP + H2O + H(+) [RHEA:10152]
  Location: Cytoplasm
